Metabolic regulation of ferroptosis in the tumor microenvironment
Metabolic regulation of ferroptosis in the tumor microenvironment. Nneka E. Mbah, et al. J Biol Chem. 2022 Mar;298(3):101617. PMC8892088, F5

Protumor roles of ferroptosis in the tumor microenvironment. The accumulation of lipids, including cholesterol, fatty acids, or oxLDLs, in the TME induces the upregulation of CD36 on CD8+ T cells, which leads to further increased uptake of fatty acids and oxLDLs. Elevated fatty acid uptake by CD36 results in higher levels of PUFAs, increased lipid ROS, and enhanced ferroptosis. Ferroptosis of CD8+ T cells decreases effector function, impairs immune surveillance, and promotes tumor growth. Moreover, Gpx4 deletion or high-iron diet promotes pancreatic tumorigenesis via the release of oxidized nucleobases, e.g., 8-OHG, which activates the STING pathway resulting in increased macrophage activation and infiltration and tumor growth. Similarly, oxidative stress in pancreatic cancer cells results in autophagy-induced ferroptosis and the release of KRASG12D packaged in exosomes. Binding of exosomes containing KRASG12D to AGER receptors on macrophages induced polarization of macrophages to “M2” phenotype and increased tumorigenesis. 8-OHG, 8-hyroxyguanosine; AGER, advanced glycosylation end-product specific receptor; CD36, cluster of differentiation 36; Gpx4, glutathione peroxidase 4; oxLDL, oxidized low density lipoprotein; PUFA, polyunsaturated fatty acids; ROS, reactive oxygen species; STING1, stimulator of interferon genes 1.

Automatic matches of the figure's words to Homo sapiens gene names (unchecked): CD36, GPX4, STING1, AGER
Automatic matches of the figure's words to Mus musculus gene names (unchecked): Cd36, Gpx4, Sting1, Ager
